A compound

## Properties
- Formula: C13H10O5
- Exact mass: 246.0528
- Mol weight: 246.21

## Classification
- Phytochemical compounds > Phenylpropanoids > Coumarins > Furanocoumarins

This compound is Pimpinellin.
KEGG compound C09285

## Cross-references
- CAS: 131-12-4
- PubChem: 11476
- KNApSAcK: C00002493
- NIKKAJI: J5.558A
